Pathway figure: Fanconi anemia pathway and ICL repair: implications for cancer therapy
Paper: The Fanconi anemia pathway and ICL repair: implications for cancer therapy. Lily C Wang, et al. Crit Rev Biochem Mol Biol. ;45(5):424-439. PMC3108053, F2

Caption: A. Canonical replication checkpoint activated by a lesion on one strand of the DNA. The lesion results in DNA polymerase stalling that becomes uncoupled from the MCM DNA helicase. The resulting ssDNA-RPA intermediates activate the ATR-CHK1 checkpoint pathway (Byun et al., 2005). This checkpoint is activated in response to UV lesions, DNA polymerase inhibition but also intra-strand crosslink generated by crosslinkers such as cisplatin.B. Checkpoint activation and ICL repair in G1. In G1, the core and ID complexes associated to ICL damage and a checkpoint is activated. It is not known whether ssDNA-RPA accumulates prior to, or as a consequence of an incision in the proximity of the crosslink. Several hypothetical modes of ssDNA-RPA are presented. For clarity, accumulation of ssDNA-RPA is shown only on one side of the ICL but could take place on both sides. Repair will proceed following unhooking, via translesion synthesis and NER.C. Checkpoint activation and ICL repair in S phase. In S-phase, FANCD1/FANCJ/FANCN (Downstream FA) associate to the fork stalled at the ICL independently of the core and ID complexes. Hypothetically, ssDNA-RPA could be generated following the incision and/or unhooking of the ICL on the lagging strand. In addition, the resected DSB generated following incision could be an additional source of ssDNA-RPA to activate a checkpoint. Note that the MCM helicase is thought to be loaded around dsDNA and therefore unable to unwind DNA passed the ICL. Therefore, the mechanism of checkpoint activation at an ICL is presumably distinct from the polymerase-helicase uncoupling described in A. Repair will proceed following unhooking, via translesion synthesis, NER and HDR. Note: a color version of the figure is available online.
